Organism: Homo sapiens

Regulation collected from pathway and interaction resources:
CSNK1A1 (Casein kinase I isoform alpha) inhibits [this gene product] [ELM, PhosphoSite, SIGNOR, iPTMnet; PMID 25100726]
MYC (Myc proto-oncogene protein) activates [this gene product] [SPIKE; PMID 17093053]
PKD1 (Polycystin-1) inhibits [this gene product] [SIGNOR; PMID 23001567]
SIAH1 (E3 ubiquitin-protein ligase SIAH1) inhibits [this gene product] [SIGNOR; PMID 23001567]
Signalling regulators without a cited paper, each activates [this gene product]: MAPK1, PRKACA, PRKCB [PhosphoNetworks, Wang]; SNRK [Wang]
AR (Androgen receptor) regulates transcription of [this gene product] [HTRIdb; PMID 20610535]
POU5F1 (POU domain, class 5, transcription factor 1) induces transcription of [this gene product] [NTNU.Curated, ReMap, DoRothEA confidence D; PMID 20505756]
hsa-miR-155-5p targets the mRNA of [this gene product] [miRTarBase; PMID 37175531]
hsa-miR-4680-3p targets the mRNA of [this gene product] [miRTarBase; PMID 38191190]
Phosphorylation at Ser18 by CSNK1A1 [PhosphoSite, SIGNOR; PMID 25100726]
Phosphorylation at Ser20 by CSNK1A1 [PhosphoSite, SIGNOR; PMID 25100726]
Binding partners, no direction known: KAT7 [BioGRID, HINT, IntAct; PMID 18684714, 22144582, 29382722, 33961781, 28514442]; UBE3A [HPRD, Lit-BM-17, SPIKE; PMID 16713569, 21900206, 24722188]; VHL [HINT, HPRD, Lit-BM-17, SPIKE; PMID 12169691, 14973063, 16713569]

Intercellular roles and location: intracellular

Target: JADE1
Identifier: Q6IE81
Protein name: Protein Jade-1